Antidepressive Agents, Tricyclic
Mus musculus, Comparative Toxicogenomics Database, MeSH D000929

Antidepressive Agents, Tricyclic results in decreased expression of mRNA:
- Nr3c1 (PMID 20374287)

Antidepressive Agents, Tricyclic results in increased expression of mRNA:
- Tph2 (PMID 20374287)
